Complex: RGS9-GNB5-GNAT1-R9AP complex
Species: Bos taurus
Database: CORUM
Functions: G-protein coupled receptor signaling pathway; detection of light stimulus; response to light stimulus; plasma membrane
Cell line: eye
Purification: anti bait coimmunoprecipitation
Reference: PMID 12119397

Subunits (4):
- GNAT1 (G protein subunit alpha transducin 1): Guanine nucleotide-binding protein G
- GNB5 (G protein subunit beta 5): G protein subunit beta 5
- RGS9 (regulator of G protein signaling 9): Regulator of G-protein signaling 9
- RGS9BP (regulator of G protein signaling 9 binding protein): Regulator of G-protein signaling 9-binding protein
